Organism: Homo sapiens

Complexes listed under this subunit:
1. TAC1, [this subunit] [PDB; PDB:2ksb, PDB:2ksa, PDB:2ks9]

Subunit: TACR1